# MASP1
Organism: Homo sapiens
Modification: cleavage
Protein name: Mannan-binding lectin serine protease 1

Substrates and sites (the sources may list a subunit or partner of the modifying enzyme):
C2: Ser20 [SIGNOR; PMID 11907111]; Arg243 [SIGNOR; PMID 11907111]
C4A: Arg679 [SIGNOR; PMID 9087411]; Arg756 [SIGNOR; PMID 9087411]; Gly1446 [SIGNOR; PMID 9087411]
C4B+2: Arg679 [SIGNOR; PMID 9087411]; Arg756 [SIGNOR; PMID 9087411]; Gly1446 [SIGNOR; PMID 9087411]